Pathway figure: Identification and Analysis of Signaling Networks Potentially Involved in Breast Carcinoma Metastasis to the Brain
Paper: Identification and Analysis of Signaling Networks Potentially Involved in Breast Carcinoma Metastasis to the Brain. Feng Li, et al. PLoS One. 2011;6(7):e21977. PMC3136937, F4
Possible Homo sapiens genes, matched automatically to the figure's text: TP53, ZMAT3, VIM, SLC6A6, MB, HNRNPA2B1, RPS3, VHL, XRCC6, ENG, CDC37L1, RPS10, ASB9, NASP, TRIAP1, HSPA1B, HSBP1, PGLYRP1

Caption: The network consists of 35 nodes and includes 11 out of 12 differentially expressed proteins (shaded green). Note the interactions of NASP, RPS10, HSPA8, and HSPA1B with TRAF6 (TNF receptor-associated factor 6), a key factor acting upon the TNFα/TGFβ signaling axis, as well as the involvement of NFκB-, HSP-70-, TP53-, and IFNγ-associated pathways.
